Ligand: DUSP18
Organism: Homo sapiens
Protein name: Dual specificity protein phosphatase 18

Receptors in cell-cell communication lists:
- CD151 (CD151 antigen): listed by HPMR (via LIANA), LRdb, NicheNet v1, NicheNet v2, OmniPath ligrecextra, iTALK; stimulation; PMID 15677332, 10842354
- ITGA3 (Integrin alpha-3): listed by HPMR (via LIANA), LRdb, NicheNet v1, NicheNet v2, OmniPath ligrecextra, iTALK; stimulation; PMID 15677332, 10842354
- ITGA6 (Integrin alpha-6): listed by HPMR (via LIANA), LRdb, NicheNet v1, NicheNet v2, OmniPath ligrecextra, iTALK; stimulation; PMID 10842354
- ITGB1 (Integrin beta-1): listed by HPMR (via LIANA), LRdb, NicheNet v1, NicheNet v2, OmniPath ligrecextra, iTALK; stimulation; PMID 15677332, 10842354
- ITGB4 (Integrin beta-4): listed by HPMR (via LIANA), LRdb, NicheNet v1, NicheNet v2, OmniPath ligrecextra, iTALK; stimulation; PMID 10842354
- RPSA (Small ribosomal subunit protein uS2): listed by HPMR (via LIANA), LRdb, NicheNet v1, NicheNet v2, OmniPath ligrecextra, iTALK; stimulation; PMID 2970671
- ITGA1 (Integrin alpha-1): listed by LRdb, NicheNet v1, NicheNet v2, OmniPath ligrecextra, iTALK; stimulation
- ITGA2 (Integrin alpha-2): listed by LRdb, NicheNet v1, NicheNet v2, OmniPath ligrecextra, iTALK; stimulation
- ITGA7 (Integrin alpha-7): listed by LRdb, NicheNet v1, NicheNet v2, OmniPath ligrecextra, iTALK; stimulation
- INSR (Insulin receptor): listed by NicheNet v1; predicted
- ITGB8 (Integrin beta-8): listed by HPMR (via LIANA)
- RPSAP58: listed by NicheNet v2